or55d1 (ZFIN:ZDB-GENE-070806-5)
GO-CAM causal activity model. Organism: Danio rerio.

Annotated activities:
- or55d1 acts causally upstream of or within detection of pheromone [mutant phenotype: PMID 27239939]
- or55d1 acts causally upstream of or within regulation of male mating behavior [mutant phenotype: PMID 27239939]